Reaction: Reduced glutathione + Phenylglyoxal <-> S-Mandelylglutathione (SABIO-RK)

Escherichia coli: lactoylglutathione lyase (EC 4.4.1.5).
  - Phenylglyoxal + Reduced glutathione => S-Mandelylglutathione; rate law Michaelis-Menten; recombinant; pH 7, 25 °C; Km(Phenylglyoxal) 0.0002 M
Homo sapiens: lactoylglutathione lyase (EC 4.4.1.5).
  - Reduced glutathione + Phenylglyoxal => S-Mandelylglutathione; recombinant; pH 7, 30 °C; concentration(Reduced glutathione) 0.002 M, kcat 1067 s^-1, Km(Phenylglyoxal) 4e-05 M
  - Reduced glutathione + Phenylglyoxal => S-Mandelylglutathione; recombinant; pH 7, 30 °C; kcat/Km(Phenylglyoxal) 2.7e+07 M^-1 s^-1, concentration(Reduced glutathione) 0.0001 M, kcat 883.3 ± 50 s^-1, Km(Phenylglyoxal) 3.5e-05 ± 5e-06 M
Onchocerca volvulus: lactoylglutathione lyase (EC 4.4.1.5).
  - Phenylglyoxal + Reduced glutathione => S-Mandelylglutathione; rate law Michaelis-Menten; recombinant; pH 6.6; kcat/Km(Phenylglyoxal) 2.617e+05 M^-1 s^-1, concentration(Reduced glutathione) 0.0001 M, Km(Phenylglyoxal) 0.000311 ± 1e-05 M, kcat 81.67 s^-1
Rattus norvegicus: lactoylglutathione lyase (EC 4.4.1.5).
  - Phenylglyoxal + Reduced glutathione => S-Mandelylglutathione; recombinant; pH 7, 30 °C; concentration(Reduced glutathione) 0.002 M, Km(Phenylglyoxal) 6e-05 M, kcat 1100 s^-1
Rattus norvegicus: lactoylglutathione lyase (EC 4.4.1.5), Glo1 (Q6P7Q4). Source: Purification and kinetic study of glyoxalase-I from rat liver, erythrocytes, brain and kidney (PMID 953039).
  - Reduced glutathione + Phenylglyoxal => S-Mandelylglutathione; tissue erythrocyte; rate law Michaelis-Menten; pH 7, 25 °C; Vmax 0.02013 mol s^-1 g^-1, Km(Phenylglyoxal) 4e-05 M, concentration(Phenylglyoxal) 0 to 0.003 M, concentration(Reduced glutathione) 0.003 M
  - Phenylglyoxal + Reduced glutathione => S-Mandelylglutathione; tissue liver; rate law Michaelis-Menten; concentration(Reduced glutathione) 0.003 M, Vmax 0.0082 mol s^-1 g^-1, concentration(Phenylglyoxal) 0 to 0.003 M, Km(Phenylglyoxal) 4e-05 M
Saccharomyces cerevisiae: lactoylglutathione lyase (EC 4.4.1.5).
  - Phenylglyoxal + Reduced glutathione => S-Mandelylglutathione; recombinant; pH 7, 30 °C; Km(Phenylglyoxal) 0.00021 M, concentration(Reduced glutathione) 0.002 M, kcat 6700 s^-1
  - Reduced glutathione + Phenylglyoxal => S-Mandelylglutathione; rate law Michaelis-Menten; recombinant; pH 7, 25 °C; Km(Phenylglyoxal) 0.0002 M
Schizosaccharomyces pombe: lactoylglutathione lyase (EC 4.4.1.5).
  - Reduced glutathione + Phenylglyoxal => S-Mandelylglutathione; recombinant; pH 7, 25 °C; concentration(Phenylglyoxal) 0.0002 M, Vmax 0.003283 mol s^-1 g^-1, Km(Phenylglyoxal) 0.00024 M, kcat 111.3 s^-1, concentration(Reduced glutathione) 0.002 M
Sus scrofa: lactoylglutathione lyase (EC 4.4.1.5).
  - Reduced glutathione + Phenylglyoxal => S-Mandelylglutathione; recombinant; pH 7, 30 °C; Km(Phenylglyoxal) 0.0001 M, concentration(Reduced glutathione) 0.002 M, kcat 616.7 s^-1